Relations of Homo sapiens CD1A in Comparative Toxicogenomics Database, through Pathway Commons
Gene-to-gene relations here were derived automatically, often by joining two papers through a shared chemical. They need not mean that one gene acts on the other.

CD1A has its expression controlled by CSF2; IL4; TNF.
CD1A is affected by 4-\{[(5,5,8,8-tetramethyl-5,6,7,8-tetrahydronaphthalen-2-yl)carbonyl]amino\}benzoic acid [PMID 16982809]; 9-cis-retinoic acid [PMID 17475839]; Arsenic [PMID 28793237]; CGP 52608 [PMID 28238834]; GW 9662 [PMID 17475839]; Rosiglitazone [PMID 16982809, 17475839]; S-(1,2-dichlorovinyl)-L-cysteine [PMID 35811015]; aflatoxin B1 [PMID 27153756]; aluminium hydroxide [PMID 18390722]; benzo[a]pyrene [PMID 27901495]; cadmium atom [PMID 24376830]; dimethylarsinic acid [PMID 28793237]; lipopolysaccharide [PMID 18390722, 35811015]; lupane [PMID 16388738]; methotrexate [PMID 24449571]; paracetamol [PMID 22230336]; sodium arsenite [PMID 23164666].
CD1A is in a complex with RORA.